Compound: p-Aminosalicylic acid methyl ester
KEGG compound C14170

Properties
Formula: C8H9NO3
Exact mass: 167.0582
Mol weight: 167.16

Pathways
Local analgesics (map07015)

Cross-references
CAS: 4136-97-4
PubChem: 7846982
NIKKAJI: J45.062F
